Reaction: H(+) + 2-methylpropanal + NADPH = NADP(+) + butan-2-ol
Mass and charge balanced.
Compounds:
- H(+) (MNXM1; mnx:PROTON), H, charge 1, SMILES [H+]
- 2-methylpropanal (MNXM5189; chebi:48943), C4H8O, charge 0, SMILES CC(C)C=O
- NADPH (MNXM738702; chebi:57783), C21H26N7O17P3, charge -4, SMILES NC(=O)C1=CN([C@@H]2O[C@H](COP(=O)([O-])OP(=O)([O-])OC[C@H]3O[C@@H](N4C=NC5=C4N=CN=C5N)[C@H](OP(=O)([O-])[O-])[C@@H]3O)[C@@H](O)[C@H]2O)C=CC1
- NADP(+) (MNXM5; chebi:58349), C21H25N7O17P3, charge -3, SMILES NC(=O)C1=CC=C[N+]([C@@H]2O[C@H](COP(=O)([O-])OP(=O)([O-])OC[C@H]3O[C@@H](N4C=NC5=C4N=CN=C5N)[C@H](OP(=O)([O-])[O-])[C@@H]3O)[C@@H](O)[C@H]2O)=C1
- butan-2-ol (MNXM731152; chebi:35687), C4H10O, charge 0, SMILES CCC(C)O

The same reaction in each source database:
- ModelSEED: NADP + 1-methyl-1-propanol = NADPH + H+ + isobutanal

Names: alcohol dehydrogenase [NAD(P)+]; ALCOHOL-DEHYDROGENASE-NADP+-RXN.c.metaexp.CPD-326_CPD-7000_NADP_NADPH; alcohol dehydrogenase [NAD(P)]; alcohol:NAD(P)+ oxidoreductase; aldehyde reductase (NADPH/NADH); retinal reductase; alcohol dehydrogenase [NAD(P)(+)]
EC numbers: 1.1.1.71 (alcohol dehydrogenase [NAD(P)(+)])
Source identifiers: ModelSEED rxn36048
MetaNetX MNXR181383
